Underlying molecular mechanism of PSAT1 on CRC metastasis
PSAT1 mediated EMT of colorectal cancer cells by regulating Pl3K/AKT signaling pathway. Mingjin Wang, et al. J Cancer. 2024;15(10). PMC11064270, F6

Schematic model of the underlying molecular mechanism of PSAT1 on CRC metastasis.This schematic model summarizes the underlying molecular mechanism of PSAT1 in CRC metastasis. PSAT1 inhibits the migration and invasion of colorectal cancer cells by attenuating the phosphorylation of AKT and suppressing the PI3K/AKT pathway, thereby impeding the progression of EMT

Text mining of the figure suggests these Homo sapiens genes: PSAT1, AKT1, AKT2, AKT3, KATNB1, F11R, TSTD1, ITK, SLC22A3, ACTA1
